Organism: Homo sapiens

Regulation collected from pathway and interaction resources:
Binding partners, no direction known: DICER1 [HPRD, SPIKE; PMID 14749716, 17145710]

Intercellular roles and location: intracellular

Target: PIWIL4
Identifier: Q7Z3Z4
Protein name: Piwi-like protein 4